glycerophosphoethanols
======================

SwissLipids class SLM:000782279.
Parent class: Glycerophospholipids
ChEBI: CHEBI:157760
Lipid structures in the class: 1